Glycogen biosynthesis in Streptococcus mutans serotype c (strain ATCC 700610 / UA159)

Class: Glycan biosynthesis

Member: Glycogen synthase, gene glgA (SMU_1536), UniProt Q8CWX0, EC 2.4.1.21
  [(1->4)-alpha-D-glucosyl](n) + ADP-alpha-D-glucose = [(1->4)-alpha-D-glucosyl](n+1) + ADP + H(+) [RHEA:18189]
  Evidence for the pathway: by sequence model
Member: 1,4-alpha-glucan branching enzyme GlgB, gene glgB (SMU_1539), UniProt Q8DT52, EC 2.4.1.18
  Transfers a segment of a (1->4)-alpha-D-glucan chain to a primary hydroxy group in a similar glucan chain.
  Function: Catalyzes the formation of the alpha-1,6-glucosidic linkages in glycogen by scission of a 1,4-alpha-linked oligosaccharide from growing alpha-1,4-glucan chains and the subsequent attachment of the oligosaccharide to the alpha-1,6 position.
  Evidence for the pathway: by sequence model
Member: Glucose-1-phosphate adenylyltransferase, gene glgC (SMU_1538), UniProt Q8DT53, EC 2.7.7.27
  alpha-D-glucose 1-phosphate + ATP + H(+) = ADP-alpha-D-glucose + diphosphate [RHEA:12120]
  Evidence for the pathway: by sequence model
